# GSK3A (glycogen synthase kinase 3 alpha)

Organism: Bos taurus
Source: PhosphoSitePlus kinase-substrate dataset
Notation: residue and position, then seven residues on each side, with modifiable residues in lower case

Substrates (2):
- PRKAR2A (protein kinase cAMP-dependent type II regulatory subunit alpha): S48 REARsRAsTPPAAPP (in vitro, human kinase); S45 TRLREARsRAsTPPA in RIIa (in vitro, human kinase)
- SMAD2 (SMAD family member 2): S245 NQSMDTGsPAELsPT (in vivo, human kinase); T220 QSNYIPEtPPPGYIS (in vivo, human kinase); S255 ELsPTTLsPVNHSLD (in vivo, human kinase); S250 TGsPAELsPTTLsPV (in vivo, human kinase)
